MNXR194967: F-actin monooxygenase

Reaction: NADH (MNXM10) + [F-actin]-L-methionine (MNXM1137318) + O2 (MNXM735438) = [F-actin]-L-methionine-(R)-S-oxide (MNXM1137317) + NAD(+) (MNXM8) + H2O (WATER)
Not balanced or not checked.
Compounds:
- NADH (MNXM10; chebi:57945), C21H27N7O14P2, charge -2, SMILES NC(=O)C1=CN([C@@H]2O[C@H](COP(=O)([O-])OP(=O)([O-])OC[C@H]3O[C@@H](N4C=NC5=C4N=CN=C5N)[C@H](O)[C@@H]3O)[C@@H](O)[C@H]2O)C=CC1
- [F-actin]-L-methionine (MNXM1137318; sabiorkM:31671)
- O2 (MNXM735438; chebi:15379), O2, charge 0, SMILES O=O
- [F-actin]-L-methionine-(R)-S-oxide (MNXM1137317; sabiorkM:31670)
- NAD(+) (MNXM8; chebi:57540), C21H26N7O14P2, charge -1, SMILES NC(=O)C1=CC=C[N+]([C@@H]2O[C@H](COP(=O)([O-])OP(=O)([O-])OC[C@H]3O[C@@H](N4C=NC5=C4N=CN=C5N)[C@H](O)[C@@H]3O)[C@@H](O)[C@H]2O)=C1
- H2O (WATER; mnx:WATER), H2O, charge 0, SMILES [H]O[H]
EC numbers: 1.14.13.225 (F-actin monooxygenase)

The same reaction in each source database:
- SABIO-RK 15535: NADH + H+ + O2 + [F-actin]-L-methionine = NAD+ + H2O + [F-actin]-L-methionine-(R)-S-oxide
